HTS 466284
Cavia, Comparative Toxicogenomics Database, MeSH C506615

Interactions in context:
- HTS 466284 inhibits the reaction [Arsenic Trioxide results in decreased expression of KCNH2 protein] (PMID 22853924)
- HTS 466284 inhibits the reaction [Arsenic Trioxide results in decreased expression of KCNJ2 protein] (PMID 22853924)
- HTS 466284 inhibits the reaction [Arsenic Trioxide results in increased secretion of TGFB1 protein] (PMID 22853924)
